Complex: Klp5-Klp6 kinesin complex
Organism: Schizosaccharomyces pombe 972h-
Complex Portal accession: CPX-26643
Also called: Kinesin-8 complex; Mitotic centromere-associated kinesin complex

Kinesin motor complex which associates with mcp1 (O94452) to walk along the lattice of interphase microtubules (iMTs). Accumulates at iMT plus ends behind the Tea2 complex (CPX-26644) where it is prevented from accessing the plus end by the presence of Tea2. The complex may then either displace the Tea2 complex from the plus end, triggering MT catastrophe, or initiate MT depolymerisation resulting in the loss of the Tea2 complex and the GTP cap.

Gene Ontology: kinesin complex (GO:0005871); microtubule binding (GO:0008017); plus-end-directed microtubule motor activity (GO:0008574)

Components:
- klp5 (Kinesin-like protein 5, UniProt O14343)
- klp6 (Kinesin-like protein 6, UniProt O59751)

Evidence: physical interaction evidence used in manual assertion (ECO:0000353); intact:EBI-1561805
References: PMID 30206188, PMID 11967147, PMID 19037096